Relations of Homo sapiens SPACA9 in Comparative Toxicogenomics Database, through Pathway Commons
Pathway Commons computed the links between genes from records about chemicals. Many just mean that two genes share a chemical or a treatment in the cited papers.

SPACA9 has its state changed by ABCC1 [PMID 12018890, 23052202, 26598702]; AQP9 [PMID 15336539, 16968895, 19100828, 23563754, 25953102, 26598702]; CSF3 [PMID 22940758, 26598702]; SLC2A1 [PMID 17064664, 26598702].
SPACA9 is affected by Arsenic Trioxide [PMID 26598702]; acrylamide [PMID 32763439]; all-trans-retinoic acid [PMID 33167477]; benzo[a]pyrene [PMID 27901495]; bisphenol A [PMID 29275510, 32156529]; doxorubicin [PMID 29803840]; ethyl methanesulfonate [PMID 23649840]; formaldehyde [PMID 23649840]; methyl methanesulfonate [PMID 23649840]; methylmercury chloride [PMID 28001369]; rotenone [PMID 29955902]; silicon dioxide [PMID 25895662]; thapsigargin [PMID 22378314]; tunicamycin [PMID 22378314, 29453283]; valproic acid [PMID 25979313, 29154799].